Compound: Methazolamide
KEGG compound C07764

Properties
  Formula: C5H8N4O3S2
  Exact mass: 236.0038
  Mol weight: 236.272

Comment
  Same as: D00655

Cross-references
  CAS: 554-57-4
  PubChem: 9966
  ChEBI: 6822
  NIKKAJI: J2.070B
